A KEGG ortholog group

Pathways:
* ABC transporters (map02010)

Functional classification:
* KEGG Orthology (KO) > Brite Hierarchies > Protein families: signaling and cellular processes > Transporters
* Transporters > ABC transporters, eukaryotic type > ABCC (CFTR/MRP) subfamily > ABCC1, 2, 3, 4, 5, 6, 10, 11, 12, 13 subgroups

This ortholog is ATP-binding cassette, subfamily C (CFTR/MRP), member 13.
KEGG ortholog K05670
Symbol: ABCC13

Genes in model organisms:
* Danio rerio (zebrafish): abcc13

Cross-references:
* TC: 3.A.1.208
